SPN
Organism: Homo sapiens
Identifier: P16150
Protein name: Leukosialin

Regulation collected from pathway and interaction resources:
FYN (Tyrosine-protein kinase Fyn) acts on SPN [CellTalkDB, Cellinker, HPRD, LRdb, PhosphoPoint, SPIKE; PMID 8910342, 9603925, 16713569]
ICAM1 (Intercellular adhesion molecule 1) acts on SPN [CellChatDB, CellPhoneDB, CellTalkDB, HPRD, ICELLNET, LRdb, connectomeDB2020; PMID 1683685, 1433960]
SIGLEC1 (Sialoadhesin) acts on SPN [CellChatDB, CellPhoneDB, HPRD, ICELLNET, KEGG, Wang, connectomeDB2020; PMID 11238599, 35922511]
HNRNPK (Heterogeneous nuclear ribonucleoprotein K) inhibits SPN [SPIKE; PMID 12411317]
PRKCA (Protein kinase C alpha type) acts on SPN [HPRD, PhosphoNetworks, PhosphoSite, iPTMnet, phosphoELM; PMID 2530225]
Signalling regulators without a cited paper, each activates SPN: CD2 [Wang]
SP1 (Transcription factor Sp1) induces transcription of SPN [DoRothEA-A, ENCODE-distal, ExTRI, HTRI, HTRIdb, RegNetwork, TRED, TRRUST, DoRothEA confidence A; PMID 8055899, 9710633]
CTNNB1 (Catenin beta-1) induces transcription of SPN [TFactS; PMID 16132617]
Phosphorylation at Ser351 by PRKCA [HPRD, KEA, PhosphoNetworks, PhosphoSite, phosphoELM; PMID 2530225]
Binding partners, no direction known: CTNNB1 [HPRD, InnateDB; PMID 15003504]; LGALS1 [BioGRID, HINT, HPRD, InnateDB; PMID 10490978, 17015718, 33961781, 19635795]; LGALS3 [HINT, InnateDB; PMID 16393961, 33961781]; MSN [HINT, HPRD; PMID 9472040, 9616160]

Intercellular roles and location: adhesion, cell adhesion, cell surface, cell surface ligand, ecm, extracellular, intracellular, plasma membrane, plasma membrane transmembrane, receptor, transmembrane, transmembrane predicted